EC 1.1.98.6: ribonucleoside-triphosphate reductase (formate)

Other names: anaerobic ribonucleoside-triphosphate reductase
Class: Oxidoreductases (EC 1.-.-.-) > Acting on the CH-OH group of donors (EC 1.1.-.-) > With other, known, acceptors (EC 1.1.98.-)
Reaction catalysed:
- a ribonucleoside 5'-triphosphate + formate + H(+) = a 2'-deoxyribonucleoside 5'-triphosphate + CO2 + H2O
Rhea reactions: a ribonucleoside 5'-triphosphate + formate + H(+) = a 2'-deoxyribonucleoside 5'-triphosphate + CO2 + H2O (RHEA:51476)
Comments:
- The enzyme, which is expressed in the bacterium Escherichia coli during anaerobic growth, contains an iron sulfur center.
- The active form of the enzyme contains an oxygen-sensitive glycyl (1-amino-2-oxoethan-1-yl) radical that is generated by the activating enzyme NrdG via chemistry involving S-adenosylmethionine (SAM) and a [4Fe-4S] cluster.
- The glycyl radical is involved in generation of a transient thiyl (sulfanyl) radical on a cysteine residue, which attacks the substrate, forming a ribonucleotide 3'-radical, followed by water loss to form a ketyl (alpha-oxoalkyl) radical.
- The ketyl radical gains an electron from a cysteine residue and a proton from formic acid, forming 3'-keto-deoxyribonucleotide and generating a thiosulfuranyl (1lambda(4)-disulfan-1-yl) radical bridge between methionine and cysteine residues.
- Oxidation of formate by the thiosulfuranyl radical results in the release of CO2 and regeneration of the thiyl radical. cf. EC 1.17.4.1 and EC 1.17.4.2.

Swiss-Prot proteins (4 in 4 organisms):
- Enterobacteria phage T4 (Bacteriophage T4): nrdD (P07071)
- Escherichia coli (strain K12): nrdD (P28903)
- Haemophilus influenzae (strain ATCC 51907 / DSM 11121 / KW20 / Rd): nrdD (P43752)
- Salmonella typhimurium (strain LT2 / SGSC1412 / ATCC 700720): nrdD (Q9L646)
